1D-myo-inositol hexakisphosphate biosynthesis III (Spirodela polyrrhiza)

Organism: Arabidopsis thaliana
Source: AraCyc PMN 17

Reactions in order:
1. D-glucopyranose 6-phosphate => 1D-myo-inositol 3-monophosphate (EC 5.5.1.4; MYO-INOSITOL-1-PHOSPHATE-SYNTHASE-RXN)
   enzyme: Ins(3)P1 synthase, encoded by AT2G22240
   enzyme: inositol-3-phosphate synthase, encoded by AT5G10170
   enzyme: inositol-1-phosphate synthase, encoded by AT4G39800
2. myo-inositol + ATP => H+ + 1D-myo-inositol 3-monophosphate + ADP (EC 2.7.1.64; MYO-INOSITOL-1-KINASE-RXN)
   enzyme: inositol 3-kinase, encoded by AT5G58730
3. 1D-myo-inositol 3-monophosphate + ATP => H+ + D-myo-inositol (3,4)-bisphosphate + ADP (RXN-7202)
   no enzyme is linked to this step in the database
   follows step 1
4. D-myo-inositol (3,4)-bisphosphate + ATP => H+ + D-myo-inositol (3,4,6)-trisphosphate + ADP (RXN-7203)
   no enzyme is linked to this step in the database
5. D-myo-inositol (3,4,6)-trisphosphate + ATP => H+ + D-myo-inositol (3,4,5,6)-tetrakisphosphate + ADP (RXN-7204)
   enzyme: inositol tetrakisphosphate 1-kinase, encoded by AT4G08170; evidence: PMID 23595027
   enzyme: indole-tetrakisphosphate 1-kinase, encoded by AT4G33770
   enzyme: inositol-tetrakisphosphate 1-kinase, encoded by AT2G43980
6. D-myo-inositol (3,4,5,6)-tetrakisphosphate + ATP <=> H+ + D-myo-inositol 1,3,4,5,6-pentakisphosphate + ADP (EC 2.7.1.134; 2.7.1.134-RXN)
   enzyme: inositol-tetrakisphosphate 1-kinase, encoded by AT4G08170; evidence: PMID 23595027
   enzyme: inositol-tetrakisphosphate 1-kinase, encoded by AT4G33770
   enzyme: Inositol-tetrakisphosphate 1-kinase 1, encoded by AT5G16760; evidence: PMID 9126335. Note: The Arabidopsis thaliana gene AT5g16760 encodes a protein with Ins(1,3,4) 5-/6-kinase activity. AtIpk1 was recombinantly expressed in E.coli and purified to test its substrate specificity. The enzyme was shown to use Ins(1,3,4)P3 as a substrate to produce Ins(1,3,4,5)P4 and Ins(1,3,4,6)P4 in a 3:1 ratio [PMID 9126335]. No evidence of the phosphorylation of Ins(1,4,5)P3, Ins(1,4)P2, Ins(1)P, Ins(2)P, Ins(3)P or cyclic Ins(1,2)P by the recombinant protein was found [PMID 9126335].
7. ATP + D-myo-inositol 1,3,4,5,6-pentakisphosphate => ADP + phytate + H+ (EC 2.7.1.158; RXN-7163)
   enzyme: inositol-pentakisphosphate 2-kinase, encoded by AT1G58643, AT1G22100, AT1G59312, AT1G58936, AT1G59171
   enzyme: polyphosphate 2-kinase, encoded by IPK1 (AT5G42810); evidence: PMID 16107538. Note: The Arabidopsis thaliana gene IPK1 encodes a protein with inositol polyphosphate 2-kinase activity. AtIpk1 was recombinantly expressed in E.coli and purified to test its substrate specificity. In the Arabidopsis thaliana atipk1-1 mutants containing a T-DNA insertion in the IPK1 gene, seed phytate (InsP6) levels are reduced by 83% of that of wild-type Arabidopsis plants [PMID 16107538]. Interestingly, the levels of InsP6 precursors (InsP4 and InsP5) increased significantly leading to the production of a total amount of IPs similar to that of wild-type.

Genes (14): MIPS2, MIPS3, MIPS1, Mik, AT4G08170, AT4G33770, ITPK4, ITPK1, AT1G58643, AT1G22100, AT1G59312, AT1G58936, IPK1, AT1G59171

Identifier: PWY-4661
Pathway class: Phytate Biosynthesis
References: PMID 14568069, 2198472, 8660287, 8660286, 16107538, 9838040, 15700415, 9114007, 9334307, 15237968, 15918884, 12586875

Summary:
Supporting evidence for this pathway in Arabidopsis thaliana col: This pathway is on the list of Accept-If-Predicted Pathways (AIPP) generated for the COMET project, which includes pathways that are present widely throughout the plant kingdom. The AIPP list contains pathways that are automatically accepted if they are predicted for any plant species database. However, AIPP pathways are not automatically imported into databases if they are not predicted by the Pathologic program. Summary from MetaCyc: General Background phytate (phytate, phytic acid) is one of the most prevalent forms of phosphorylated inositols in the eukaryotic cell, with a total concentration of 15-100 μM [PMID 3426614, 1684044, 8435066]. It's cellular distribution is not completely known - some of it is soluble, some is "wall-papered" around membranes, while some is bound to proteins [PMID 9838040]. In plant seeds, large amount of phytate are complexed with cations and deposited as globular inclusions in membrane-bound storage bodies [PMID 15700415]. The compound has been proposed to have a number of signaling roles, including regulation of insulin exocytosis [PMID 9114007], regulation of nuclear mRNA export [PMID 10390371, 10683435], binding of the clathrin assembly proteins AP2 and AP3 [PMID 1849645, 1371119], inhibition of clathrin cage assembly [PMID 7814377, 7829485], and inhibition of serine and threonine protein phosphatases that are thought to regulate L-type Ca2+ channels [PMID 9334307]. Phytate in Plants In plant cells phytate serves as a storage form of myo-inositol, phosphate and mineral nutrients for utilization during seed germination and seedling growth. It is deposited within single-membrane storage organelles referred to as protein bodies and is usually present as mixed complexes with different cations, including K+, Mg2+, Ca2+, Fe2+, and Zn2+, known as phytin [PMID 11590064, 8744268]. Although phytin only makes up about 1% of the seed weight, it may contain up to 80% of the total seed phosphorus [PMID 15700415]. Phytate is also present in other plant tissues and organs such as pollen, roots, tuber and turions in smaller quantities [PMID 14568069]. About This Pathway Most of our knowledge about phytate biosynthesis concerns lipid-dependent pathways, where the inositol phosphate precursor originates from a phospholipid, as described in pathways 1D-myo-inositol hexakisphosphate biosynthesis I (from Ins(1,4,5)P3) and 1D-myo-inositol hexakisphosphate biosynthesis II (mammalian). However, information exists that suggests that certain organisms synthesize this compound from myo-inositol or 1D-myo-inositol 3-monophosphate that do not originate from phospholipids. To date such pathways have only been reported in two organisms - the aquatic monocotyledonous plant Spirodela polyrhiza [PMID 8660287] (described here), and the slime mold Dictyostelium discoideum, which utilizes different intermediates [PMID 2198472] (see 1D-myo-inositol hexakisphosphate biosynthesis IV (Dictyostelium)). The sequence of conversions from 1D-myo-inositol 3-monophosphate to phytate in Spirodela polyrhiza has been illucidated only by the use of radiolabeled compounds and no enzymes have been characterized from this organism. However, the pathway is also believed to exist in maize, and several maize enzymes have been characterized [PMID 15237968, 12586875, 15918884]. These include myo-inositol-3-monophosphate synthase (MIPS) [PMID 15237968], which produces 1D-myo-inositol 3-monophosphate from D-glucopyranose 6-phosphate, and myo-inositol kinase [PMID 15918884], which which produces 1D-myo-inositol 3-monophosphate from myo-inositol. The rest of the enzymes of this pathway have not been characterized in great detail as yet. While a myo-inositol polyphosphate kinase that phosphorylates D-myo-inositol (3,4,5,6)-tetrakisphosphate has been detected in maize, the exact nature of the kinase activity of this enzyme is not yet known as the reaction product have not been characterized [PMID 12586875].
